Organism: Rhodococcus jostii (strain RHA1)

Sub-pathway: (R)-pantoate from 3-methyl-2-oxobutanoate
Step 1 of 2: 3-methyl-2-oxobutanoate hydroxymethyltransferase, gene panB (RHA1_ro01169), UniProt Q0SHJ0, EC 2.1.2.11
  (6R)-5,10-methylene-5,6,7,8-tetrahydrofolate + 3-methyl-2-oxobutanoate + H2O = 2-dehydropantoate + (6S)-5,6,7,8-tetrahydrofolate [RHEA:11824]
  Cofactors: Mg(2+)
  Location: Cytoplasm
  Function: Catalyzes the reversible reaction in which hydroxymethyl group from 5,10-methylenetetrahydrofolate is transferred onto alpha-ketoisovalerate to form ketopantoate.
  Evidence for the pathway: by sequence model

Sub-pathway: beta-alanine from L-aspartate
Step 1 of 1: Aspartate 1-decarboxylase, gene panD (RHA1_ro04416), UniProt Q0S8D4, EC 4.1.1.11
  L-aspartate + H(+) = beta-alanine + CO2 [RHEA:19497]
  Cofactors: pyruvate
  Location: Cytoplasm
  Function: Catalyzes the pyruvoyl-dependent decarboxylation of aspartate to produce beta-alanine.
  Evidence for the pathway: by sequence model

Sub-pathway: (R)-pantothenate from (R)-pantoate and beta-alanine
Step 1 of 1: Pantothenate synthetase, gene panC (RHA1_ro04415), UniProt Q0S8D5, EC 6.3.2.1
  (R)-pantoate + beta-alanine + ATP = (R)-pantothenate + AMP + diphosphate + H(+) [RHEA:10912]
  Location: Cytoplasm
  Function: Catalyzes the condensation of pantoate with beta-alanine in an ATP-dependent reaction via a pantoyl-adenylate intermediate.
  Evidence for the pathway: by sequence model

Pathway: (R)-pantothenate biosynthesis (cofactor biosynthesis) in Rhodococcus jostii (strain RHA1).
